Glyoxylate carboligase (gcl, PA1502); also called Tartronate-semialdehyde synthase

Organism: Pseudomonas aeruginosa PAO1
General function: Involved in tartronate-semialdehyde synthase activity
Specific function: Catalyzes the condensation of two molecules of glyoxylate to give 2-hydroxy-3-oxopropanoate (also termed tartronate semialdehyde)

Metabolites
Carbon dioxide; Glyoxylic acid; Hydrogen ion; Tartronate semialdehyde

Gene Ontology
Function: binding; carbon-carbon lyase activity; carboxy-lyase activity; catalytic activity; cation binding; ion binding; lyase activity; magnesium ion binding; metal ion binding; tartronate-semialdehyde synthase activity; thiamin pyrophosphate binding; vitamin binding
Process: aldehyde catabolic process; cellular aldehyde metabolic process; cellular metabolic process; glyoxylate catabolic process; metabolic process